A compound

Properties
Formula: C4H4O5
Exact mass: 132.0059
Mol weight: 132.07

Reactions
Pyruvate + CO2 <=> this compound (R00219, EC 4.1.1.-)
Oxaloacetate <=> this compound (R00363, EC 5.3.2.2)
this compound <=> Acetylenedicarboxylate + H2O (R04177, EC 4.1.1.78)

Pathways
Pyruvate metabolism (map00620)
Metabolic pathways (map01100)

Classification
Lipids > FA  Fatty acyls > FA01 Fatty Acids and Conjugates > FA0117 Dicarboxylic acids

This compound is 2-Hydroxyethylenedicarboxylate.
KEGG compound C03981
Also called: enol-Oxaloacetate; enol-Oxaloacetic acid; 2-Hydroxybut-2-enedioic acid

Cross-references
PubChem: 6698
ChEBI: 28394
LIPIDMAPS: LMFA01170061
PDB-CCD: Y3P[PDBj]
J-GLOBAL: J1.250.029G
